trehalose biosynthesis II

Source: MetaCyc pathway diagram

Processes:
1. ADP-α-D-glucose + D-glucopyranose 6-phosphate <=> ADP + H+ + α,α-trehalose 6-phosphate
   catalysed by: α,α-trehalose-phosphate synthase (ADP-forming) (needs or is activated by Mg2+) (inhibited by phosphate); OtsA; OtsA (needs or is activated by Mg2+)
2. α,α-trehalose 6-phosphate + H2O => phosphate + α,α-trehalose
   catalysed by: Tps2 (needs or is activated by Mg2+) (inhibited by fluoride, EDTA, F6P); trehalose synthase complex (Tps2, trehalose synthase complex regulatory subunit TSL1, trehalose synthase complex regulatory subunit TPS3, Tps1); trehalose phosphatase (needs or is activated by Mg2+) (inhibited by D-glucopyranose 6-phosphate, phosphate); OtsB (needs or is activated by Mg2+) (inhibited by moenomycin, diumycin, citrate); OtsB; trehalose-6-phosphate phosphatase

Identifier: PWY-881
